CPT2, Nerylneryl diphosphate synthase (MITE MITE0000089; uniprot K7WQ45, genpept AGK82801.1)

Organism: Solanum lycopersicum
Cluster: lycosantalonol, β-phellandrene (MIBiG BGC0001322)
Entry retired

Reaction 1: prenylation
  C=C(C)CCOP(=O)([O-])OP(=O)([O-])[O-].C=C(C)CCOP(=O)([O-])OP(=O)([O-])[O-].C=C(C)CCOP(=O)([O-])OP(=O)([O-])[O-].CC(C)=CCOP(=O)([O-])OP(=O)([O-])[O-] => O=P([O-])([O-])OP(=O)([O-])O + O=P([O-])([O-])OP(=O)([O-])O + O=P([O-])([O-])OP(=O)([O-])O + CC(C)=CCC/C(C)=C\CC/C(C)=C\CC/C(C)=C\COP(=O)([O-])OP(=O)([O-])[O-] [intermediate]
  reaction SMARTS: [#6]\[#6](-[#6])=[#6]\[#6]-[#8]P([#8-])(=O)[#8]P([#8-])([#8-])=O.[#6]-[#6](=[#6])-[#6]-[#6]-[#8]P([#8-])(=O)[#8]P([#8-])([#8-])=O.[#6]-[#6](=[#6])-[#6]-[#6]-[#8]P([#8-])(=O)[#8]P([#8-])([#8-])=O.[#6]-[#6](=[#6])-[#6]-[#6]-[#8]P([#8-])(=O)[#8]P([#8-])([#8-])=O>>[#8]P([#8-])(=O)[#8]P([#8-])([#8-])=O.[#8]P([#8-])(=O)[#8]P([#8-])([#8-])=O.[#8]P([#8-])(=O)[#8]P([#8-])([#8-])=O.[#6]\[#6](-[#6])=[#6]\[#6]-[#6]\[#6](-[#6])=[#6]/[#6]-[#6]\[#6](-[#6])=[#6]/[#6]-[#6]\[#6](-[#6])=[#6]/[#6]-[#8]P([#8-])(=O)[#8]P([#8-])([#8-])=O
  Rhea 11328, EC 2.5.1.28
  evidence: Heterologous expression; doi:10.1073/pnas.0904113106

References: doi:10.1073/pnas.0904113106, doi:10.1105/tpc.113.111013, doi:10.1371/journal.pone.0119302